Tmem74 (MGI:MGI:2443417)
Organism: Mus musculus
Type: Gene Ontology causal activity model

Annotated activities:
- Tmem74 acts causally upstream of or within obsolete regulation of cation channel activity [PMID 30886335]
- Tmem74 acts causally upstream of or within general adaptation syndrome, behavioral process [PMID 30886335]
- Tmem74 has transmembrane transporter binding; input Hcn1 [PMID 30886335]
Other statements:
- Tmem74 (located in plasma membrane) [PMID 30886335]